# L-tryptophan isonitrile synthase
EC 4.1.99.25
Class: Lyases > Carbon-carbon lyases > Other carbon-carbon lyases
Systematic name: L-tryptophan:D-ribulose-5-phosphate lyase (isonitrile-forming)
Also called: isnA (gene name); ambI1 (gene name); well1 (gene name)

Reaction
  L-tryptophan + D-ribulose 5-phosphate = (2S)-3-(1H-indol-3-yl)-2-isocyanopropanoate + hydroxyacetone + formaldehyde + phosphate + H2O

Reactions in KEGG
  L-Tryptophan + D-Ribulose 5-phosphate <=> (2S)-3-(1H-Indol-3-yl)-2-isocyanopropanoate + Hydroxyacetone + Formaldehyde + Orthophosphate + H2O (R12151)

Substrates
  L-tryptophan; D-ribulose 5-phosphate

Products
  (2S)-3-(1H-indol-3-yl)-2-isocyanopropanoate; hydroxyacetone; formaldehyde; phosphate; H2O

Comment
  The enzymes from cyanobacteria that belong to the Nostocales order participate in the biosynthesis of hapalindole-type alkaloids. According to the proposed mechanism, the enzyme forms an imine intermediate composed of linked L-tryptophan and D-ribulose 5-phosphate, followed by loss of the phosphate group and formation of a beta-keto imine and keto-enol tautomerization. This is followed by a C-C bond cleavage, the release of hydroxyacetone, and a retro aldol type reaction that releases formaldehyde and forms the final product [3]. cf. EC 4.1.99.24, L-tyrosine isonitrile synthase.

Orthologs
  L-tryptophan isonitrile synthase (ambI1, K22953)

History
  EC 4.1.99.25 created 2018

References
  Brady SF and Clardy J. Cloning and heterologous expression of isocyanide biosynthetic genes from environmental DNA. Angew Chem Int Ed Engl 44:7063-5 (2005) PMID:16206308
  Brady SF and Clardy J. Systematic investigation of the Escherichia coli metabolome for the biosynthetic  origin of an isocyanide carbon atom. Angew Chem Int Ed Engl 44:7045-8 (2005) PMID:16217820
  Hillwig ML et al. Biosynthesis of ambiguine indole alkaloids in cyanobacterium Fischerella ambigua. ACS Chem Biol 9:372-7 (2014) PMID:24180436
  Chang WC et al. In Vitro Stepwise Reconstitution of Amino Acid Derived Vinyl Isocyanide Biosynthesis: Detection of an Elusive Intermediate. Org Lett 19:1208-1211 (2017) PMID:28212039
